Signaling by Insulin receptor

Organism: Homo sapiens
Source: Reactome R-HSA-74752; GO: insulin receptor signaling pathway (GO:0008286)

Parent pathway: Signaling by Receptor Tyrosine Kinases
Sub-pathways:
- Insulin receptor recycling
- Insulin receptor signalling cascade

Insulin binding to its receptor results in receptor autophosphorylation on tyrosine residues and the tyrosine phosphorylation of insulin receptor substrates (e.g. IRS and Shc) by the insulin receptor tyrosine kinase. This allows association of IRSs with downstream effectors such as PI-3K via its Src homology 2 (SH2) domains leading to end point events such as Glut4 (Slc2a4) translocation. Shc when tyrosine phosphorylated associates with Grb2 and can thus activate the Ras/MAPK pathway independent of the IRSs.
Signal transduction by the insulin receptor is not limited to its activation at the cell surface. The activated ligand-receptor complex initially at the cell surface, is internalised into endosomes itself a process which is dependent on tyrosine autophosphorylation. Endocytosis of activated receptors has the dual effect of concentrating receptors within endosomes and allows the insulin receptor tyrosine kinase to phosphorylate substrates that are spatially distinct from those accessible at the plasma membrane. Acidification of the endosomal lumen, due to the presence of proton pumps, results in dissociation of insulin from its receptor. (The endosome constitutes the major site of insulin degradation). This loss of the ligand-receptor complex attenuates any further insulin-driven receptor re-phosphorylation events and leads to receptor dephosphorylation by extra-lumenal endosomally-associated protein tyrosine phosphatases (PTPs). The identity of these PTPs is not clearly established yet.
References, PMID: 8276779

Steps in order:

Step 1: Insulin binds the insulin receptor
Under normal physiological conditions blood glucose levels are kept under tight control by a series of regulated steps that ensure glucose homeostasis. Upon feeding glucose levels rise and in response to this the body secretes insulin from pancreatic beta-cells into the blood. At physiological concentrations insulin is present in the blood in its monomeric form. The insulin receptor is a tetramer, consisting of two alpha and two beta chains, which are produced by cleavage of a single translated peptide chain (Schenker & Kohanski 1991). Binding of insulin to its receptor occurs on the receptor alpha-subunits. There are two binding domains involved on the receptor (L1 and L2) and it is thought that the amino-terminus of insulin binds with L1 on one of the alpha-subunits and the carboxyterminus with L2 on the other alpha-subunit.
The binding of insulin to its receptor causes a conformational change in the alpha-subunits. This in turn produces a conformational change in the beta-subunits leading to the activation of the intrinsic insulin receptor tyrosine kinase.
Reaction: Insulin [extracellular region] + Insulin receptor [plasma membrane] => Insulin:Insulin receptor [plasma membrane]
Where:
  Insulin = complex of 2xHC-INS(25-54), 4xHC-INS(90-110)
  2xHC-INS(25-54): with L-cystine (cross-link) at 31, L-cystine (cross-link) at 43
  4xHC-INS(90-110): with L-cystine (cross-link) at 95, L-cystine (cross-link) at 109, L-cystine (cross-link) at 96
  Insulin receptor = complex of 2 INSR(28-758), 2 INSR(763-1382)
  Insulin:Insulin receptor = complex of Insulin, Insulin receptor
References, PMID: 8276779, 11737239, 1898103, 7781591
Follows, from another pathway: Re-integration of insulin receptor into plasma membrane (in Insulin receptor recycling)
Leads to: step 2

Step 2: Autophosphorylation of insulin receptor
Receptor autophosphorylation requires a lysine at position 1057 to stabilize the gamma phosphate of ATP. The adenosine of ATP interacts with three glycines at residues 1030-1035. The first tyrosine residues to be autophosphorylated are 1185, 1189 and 1190 in the kinase domain. This is followed by 999 in the juxtamembrane domain, 1355 and 1361. These tyrosines fall into the three distinct tyrosine phosphorylation domains of the beta-subunit. In total there are 13 potential tyrosines that may be phosphorylated. The receptor phosphorylates itself in a trans rather than cis manner, where the beta-subunits phosphorylate each other rather than themselves (Tavaré et al. 1998).
Reaction: Insulin:Insulin receptor [plasma membrane] + 12 ATP [cytosol] => 12 ADP [cytosol] + Insulin:p-6Y-Insulin receptor [plasma membrane]
Catalysed by: Insulin:Insulin receptor [plasma membrane], insulin receptor activity (active unit: INSR(763-1382)) (EC 2.7.10.1)
Where:
  Insulin:p-6Y-Insulin receptor = complex of Insulin, p-6Y-insulin receptor
  p-6Y-insulin receptor = complex of 2 INSR(28-758), 2 p-6Y-INSR(763-1382)
  p-6Y-INSR(763-1382): with O4'-phospho-L-tyrosine at 999, O4'-phospho-L-tyrosine at 1185, O4'-phospho-L-tyrosine at 1189, O4'-phospho-L-tyrosine at 1190, O4'-phospho-L-tyrosine at 1355, O4'-phospho-L-tyrosine at 1361
References, PMID: 3166375
Leads to: step 3
Leads on, in another pathway, to: Binding of IRS to insulin receptor (in IRS activation); Binding of Grb10 to the insulin receptor (in Signal attenuation); Binding of SHC1 to insulin receptor (in Insulin receptor signalling cascade)

Step 3: Internalisation of the insulin receptor
Almost concomitantly a second effect resulting from the tyrosine phosphorylation of the insulin receptor begins to occur. The phosphorylation of the tyrosine in the NPEY sequence found in the juxtamembrane is also a signal for endocytosis to occur. Whilst invagination of the plasma membrane commences the receptor tyrosine kinase activity continues unabated as does substrate phosphorylation.
As the invagination continues certain proteins are concentrated in the area of invagination. In addition to the insulin receptor itself there is a recruitment of insulin-specific protein tyrosine phosphatases (PTPs). This process takes less than one minute. (The identity of these PTPs is not clearly established yet.)
The formation of the endosome containing the activated ligand-receptor complex is completed within two minutes following ligand presentation at the plasma membrane and is maximal by five minutes. Endocytosis of activated receptors has the dual effect of concentrating receptors within endosomes and allowing the insulin receptor tyrosine kinase to phosphorylate substrates that are spatially distinct from those accessible at the plasma membrane. The endosome also contains other proteins crucial to the signal transduction process. These include a proton pump and the insulin degrading activity. It is not certain how these proteins arrive in the endosome since it could be via the endosome maturation or fusion pathways.
Reaction: Insulin:p-6Y-Insulin receptor [plasma membrane] => Insulin:p-6Y-insulin receptor [endosome membrane]
Where:
  Insulin:p-6Y-insulin receptor = complex of p-6Y-insulin receptor, insulin
  insulin = complex of INS(90-110), INS(25-54)
References, PMID: 9609114, 18406720, 8760075
Leads on, in another pathway, to: Dissociation of insulin from insulin receptor (in Insulin receptor recycling)

Participating genes (sub-pathways included) (82): AKT2, ATP6AP1, ATP6V0A1, ATP6V0A2, ATP6V0A4, ATP6V0B, ATP6V0C, ATP6V0D1, ATP6V0D2, ATP6V0E1, ATP6V0E2, ATP6V1A, ATP6V1B1, ATP6V1B2, ATP6V1C1, ATP6V1C2, ATP6V1D, ATP6V1E1, ATP6V1E2, ATP6V1F, ATP6V1G1, ATP6V1G2, ATP6V1G3, ATP6V1H, CTSD, FGF1, FGF10, FGF16, FGF17, FGF18, FGF19, FGF2, FGF20, FGF22, FGF23, FGF3, FGF4, FGF5, FGF6, FGF7, FGF8, FGF9, FGFR1, FGFR2, FGFR3, FGFR4, FLT3, FLT3LG, FRS2, GAB1, GAB2, GRB10, GRB2, HRAS, IDE, INS, INSR, IRS1, IRS2, KL, KLB, KRAS, MAPK1, MAPK3, NRAS, PDE3B, PDPK1, PIK3C3, PIK3CA, PIK3CB, PIK3R1, PIK3R2, PIK3R4, PTPN1, PTPN11, PTPRF, SHC1, SOS1, TCIRG1, THEM4, TLR9, TRIB3